Reactions of a pathway with the enzymes measured for them
1. NAD+ + 3-Oxoadipate <-> NADH + H+ + 2-Maleylacetate
2. NADP+ + 3-Oxoadipate <-> H+ + NADPH + 2-Maleylacetate
3. 2 H+ + 2 NADPH + O2 + Pentachlorophenol <-> Cl- + H2O + 2 NADP+ + Tetrachlorohydroquinone
   pentachlorophenol monooxygenase (EC 1.14.13.50): Sphingobium chlorophenolicum pcpB (P42535)
4. 2-Chloro-2,5-dihydro-5-oxofuran-2-acetate <-> 3-Chloro-cis,cis-muconate
5. 2-Chloro-2,5-dihydro-5-oxofuran-2-acetate <-> Cl- + cis-4-Carboxymethylenebut-2-en-4-olide
6. O2 + Hydroquinone <-> cis,trans-4-Hydroxymuconic semialdehyde
7. Oxidized glutathione + Hydroquinone + HCl <-> 2 Reduced glutathione + Chlorohydroquinone
8. H+ + NADPH + O2 + Hydroquinone <-> H2O + NADP+ + Benzene-1,2,4-triol
   NAD(P)H dehydrogenase (quinone) (EC 1.6.5.2): Kluyveromyces marxianus QOR (Q8NJJ9)
9. gamma-Hexachlorocyclohexane <-> HCl + gamma-Pentachlorocyclohexene
10. H2O + cis-2-Chloro-4-carboxymethylenebut-2-en-1,4-olide <-> 2-Chloromaleylacetate
11. cis-2-Chloro-4-carboxymethylenebut-2-en-1,4-olide <-> trans-2-Chloro-4-carboxymethylenebut-2-en-1,4-olide
12. Beta-1,2,3,4,5,6-hexachlorocyclohexane <-> 2 Cl- + Delta-3,4,5,6-tetrachlorocyclohexene
13. NAD+ + 3-Chloro-cis-1,2-dihydroxycyclohexa-3,5-diene <-> NADH + H+ + 3-Chlorocatechol
14. NAD+ + 3,4,6-Trichloro-cis-1,2-dihydroxycyclohexa-3,5-diene <-> NADH + H+ + 3,4,6-Trichlorocatechol
15. Pyruvate + Acetaldehyde <-> 4-Hydroxy-2-oxopentanoate
   4-hydroxy-2-oxovalerate aldolase (EC 4.1.3.39): Burkholderia xenovorans bphI (P51015), TTHB247 (Q53WH9); Burkholderia xenovorans LB400 bphI (P51015), bphJ (Q79AF6); Thermus thermophilus TTHB247 (Q53WH9), TTHB246 (Q53WI0), bphJ (Q79AF6)
   4-hydroxy-2-oxoheptanedioate aldolase (EC 4.1.2.52): Escherichia coli hpcH (Q47098)
   Aldehyde-lyases (EC 4.1.2): Escherichia coli hpcH (Q47098)
   4-hydroxy-4-methyl-2-oxoglutarate aldolase (EC 4.1.3.17): Pseudomonas putida Pput_1361 (A5W059)
   inhibitors (-): 2-Oxobutyrate; 2-Oxopentanoate; 4-Methyl-2-oxopentanoate; Glyoxylate; Oxalate; Pyruvate
   cofactors: Ca2+; Co2+; Coenzyme A; Mg2+; Mn2+; NAD+; NADH; NADP+; Ni2+
16. HCl + 1,2,4-Trichlorobenzene <-> 1,3,4,6-Tetrachloro-1,4-cyclohexadiene
17. 1,2,4-Trichlorobenzene <-> 1,4-Dichlorobenzene
18. 2 NADH + H+ + O2 + 2,4,6-Trichlorophenol <-> Cl- + 2 NAD+ + OH- + 2,6-Dichlorohydroquinone
   With reduced flavin or flavoprotein as one donor, and incorporation of one atom of oxygen (EC 1.14.14): Burkholderia cepacia tftD (O87009)
   cofactors: FADH2
19. 2-Chloro-3-oxoadipate <-> Succinate + Chloroacetic acid
20. H2O + Chlorocyclohexane <-> Cl- + Cyclohexanol
   haloalkane dehalogenase (EC 3.8.1.5): Sphingomonas paucimobilis linB (D4Z2G1)
21. Formate + 2-Hydroxy-2,4-pentadienoate <-> H2O + 2-Hydroxymuconate semialdehyde
22. H+ + 2,4-Dichlorophenoxyacetate + 2 e- <-> Cl- + 4-Chlorophenoxyacetate
23. O2 + 2-Oxoglutarate + 2,4-Dichlorophenoxyacetate <-> H2O + CO2 + Glyoxylate + Succinate + 2,4-Dichlorophenol
24. H2O + 1-Chlorohexane <-> Cl- + 1-Hexanol
   haloalkane dehalogenase (EC 3.8.1.5): Sphingomonas paucimobilis linB (D4Z2G1)
25. O2 + 2 2,4,5-Trichlorophenoxyacetic acid <-> 2 Glyoxylate + 2 2,4,5-Trichlorophenol
26. H+ + NADPH + O2 + Resorcinol <-> H2O + NADP+ + Benzene-1,2,4-triol
27. NAD+ + cis-1,2-Dihydrobenzene-1,2-diol <-> NADH + H+ + Catechol
28. H2O + Bromocyclohexane <-> Br- + Cyclohexanol
   haloalkane dehalogenase (EC 3.8.1.5): Sphingomonas paucimobilis linB (D4Z2G1)
29. NADH + H+ + O2 + 2,6-Dichlorophenol <-> NAD+ + H2O + 2,6-Dichlorohydroquinone
30. 2 Reduced glutathione + Tetrachlorohydroquinone <-> Oxidized glutathione + HCl + 2,3,6-Trichlorohydroquinone
31. 3-Chloro-cis,cis-muconate <-> CO2 + HCl + Protoanemonin
   muconate cycloisomerase (EC 5.5.1.1): Pseudomonas putida; Pseudomonas reinekei BVK86_00530 (Q4KPK2)
32. H2O + cis-4-Carboxymethylenebut-2-en-4-olide <-> 2-Maleylacetate
33. NAD+ + H2O + cis,trans-4-Hydroxymuconic semialdehyde <-> NADH + H+ + 2-Maleylacetate
34. 2 Reduced glutathione + 2,5-Dichlorohydroquinone <-> Oxidized glutathione + HCl + Chlorohydroquinone
35. 2 Reduced glutathione + 2,3,6-Trichlorohydroquinone <-> Oxidized glutathione + HCl + 2,6-Dichlorohydroquinone
36. O2 + Benzene-1,2,4-triol <-> 2-Maleylacetate
   hydroxyquinol 1,2-dioxygenase (EC 1.13.11.37): Nocardioides simplex chqB (Q5PXQ6)
   inhibitors (-): 3,4-Dihydroxybenzaldehyde; 4-Nitrocatechol; Chlorohydroquinone
   cofactors: Fe3+
37. HCl + trans-2-Chloro-4-carboxymethylenebut-2-en-1,4-olide <-> 2,5-Dichloro-cis,cis-muconate
38. gamma-Pentachlorocyclohexene <-> HCl + 1,3,4,6-Tetrachloro-1,4-cyclohexadiene
39. Delta-3,4,5,6-tetrachlorocyclohexene <-> 2 Cl- + 5,6-Dichloro-1,3-cyclohexadiene
40. O2 + 3-Chlorocatechol <-> 2-Chloro-cis,cis-muconate
41. O2 + 3,4,6-Trichlorocatechol <-> 2,3,5-Trichloro-cis,cis-muconate
42. H2O + 1,3,4,6-Tetrachloro-1,4-cyclohexadiene <-> HCl + 2,4,5-Trichloro-2,5-cyclohexadiene-1-ol
43. 1,4-Dichlorobenzene <-> Chlorobenzene
44. NADH + H+ + O2 + 1,4-Dichlorobenzene <-> NAD+ + 3,6-Dichloro-cis-1,2-dihydroxycyclohexa-3,5-diene
45. H2O + 2,6-Dichlorohydroquinone <-> HCl + 6-Chlorobenzene-1,2,4-triol
46. H2O + O2 + 2,6-Dichlorohydroquinone <-> HCl + 2-Chloromaleylacetate
47. H2O + Chloroacetic acid <-> Glycolate + HCl
48. O2 + 2 4-Chlorophenoxyacetate <-> 2 Glyoxylate + 2 4-Chlorophenol
49. H+ + NADPH + O2 + 2,4-Dichlorophenol <-> H2O + NADP+ + 3,5-Dichlorocatechol
50. 2 NADH + H+ + O2 + 2,4,5-Trichlorophenol <-> Cl- + 2 NAD+ + OH- + 2,5-Dichlorohydroquinone
   With reduced flavin or flavoprotein as one donor, and incorporation of one atom of oxygen (EC 1.14.14): Burkholderia cepacia tftD (O87009)
   cofactors: FADH2
51. H2O + Protoanemonin <-> cis-Acetylacrylate
52. 5,6-Dichloro-1,3-cyclohexadiene <-> Cl- + Chlorobenzene
53. 5,6-Dichloro-1,3-cyclohexadiene <-> 2 Cl- + Benzene
54. 2-Chloro-cis,cis-muconate <-> HCl + trans-4-Carboxymethylenebut-2-en-4-olide
55. 2,3,5-Trichloro-cis,cis-muconate <-> HCl + 2,5-Dichloro-carboxymethylenebut-2-en-4-olide
56. 2,4,5-Trichloro-2,5-cyclohexadiene-1-ol <-> HCl + 2,5-Dichlorophenol
57. H2O + 2,4,5-Trichloro-2,5-cyclohexadiene-1-ol <-> HCl + 2,5-Dichloro-2,5-cyclohexadiene-1,4-diol
58. NAD+ + 3,6-Dichloro-cis-1,2-dihydroxycyclohexa-3,5-diene <-> NADH + H+ + 3,6-Dichlorocatechol
59. H+ + NADPH + O2 + 4-Chlorophenol <-> H2O + NADP+ + 4-Chlorocatechol
60. O2 + 3,5-Dichlorocatechol <-> 2,4-Dichloro-cis,cis-muconate
61. 2 NADH + H+ + O2 + 2,5-Dichlorohydroquinone <-> Cl- + 2 NAD+ + OH- + 5-Chloro-1,2,4-trihydroxybenzene
62. H2O + trans-4-Carboxymethylenebut-2-en-4-olide <-> 2-Maleylacetate
63. H2O + 2,5-Dichloro-carboxymethylenebut-2-en-4-olide <-> 2,5-Dichloro-4-oxohex-2-enedioate
64. NAD+ + 2,5-Dichloro-2,5-cyclohexadiene-1,4-diol <-> NADH + H+ + 2,5-Dichlorohydroquinone
65. O2 + 3,6-Dichlorocatechol <-> 2,5-Dichloro-cis,cis-muconate
66. O2 + 4-Chlorocatechol <-> 3-Chloro-cis,cis-muconate
67. O2 + 4-Chlorocatechol <-> 5-Chloro-2-hydroxymuconic semialdehyde
68. O2 + 4-Chlorocatechol <-> H2O + 3-Chloro-cis,cis-muconate
69. 2,4-Dichloro-cis,cis-muconate <-> HCl + trans-2-Chloro-4-carboxymethylenebut-2-en-1,4-olide
70. 5-Chloro-1,2,4-trihydroxybenzene <-> HCl + 2-Hydroxy-1,4-benzoquinone
71. H+ + 5-Chloro-2-hydroxymuconic semialdehyde <-> Cl- + 2-Hydroxymuconate semialdehyde
72. NADH + H+ + 2-Hydroxy-1,4-benzoquinone <-> NAD+ + Benzene-1,2,4-triol

Pathway: Chlorocyclohexane and chlorobenzene degradation (SABIO-RK).